Possible Homo sapiens genes, matched automatically to the figure's text: GDNF, NGF, MSC, BDNF, CCL2, CCR2

Caption: (i) Immune cells modulate neuropathic pain. After a peripheral nerve injury, immune cells release proinflammatory cytokines (e.g., TNF-α, IL-1β) that interact with receptors and cause pain. Opioid peptides, which help to relieve pain, can also be produced by immune cells. Peripheral opioid receptors are found in the dorsal root ganglia and go to the nerve injury site. Once there, opioid peptides activate receptors and reduce neuropathic pain. (ii) A schematic depicting the mechanism of neuropathic pain healing facilitated by mesenchymal stem cells (MSCs). Several distinct mechanisms are involved: (1) Growth factor secretion; MSCs produce neurotrophic growth factors such as GDNF, VEGF, and BDNF. Neurotrophic growth factors have been shown to promote neuronal survival in cases of neuropathic pain. (2) Reduced neuroinflammation; MSCs significantly influence the immune system and help in wound repair. Interestingly, MSCs can be anti-inflammatory or proinflammatory depending on the environment in which they dwell. In an inflammatory environment, MSCs produce TGF-β1, IDO, and PEG, converting macrophages/microglia from proinflammatory to anti-inflammatory M2 phenotypes. Furthermore, MSCs can stimulate the upregulation of T cells, which are known to play an important role in pain modulation (3), as well as the production of exosomes and microRNAs. MSCs produce biological substances via extracellular vesicles (EVs), which include microvesicles and exosomes. EVs include thousands of proteins, messenger RNA, and/or microRNA, which have been shown to promote neuronal development. (iii) A schematic picture of how stem cells work in peripheral neuropathic pain. (a) Anti-Inflammatory Regulation: Stem cells drive macrophage polarization to anti-inflammatory phenotypes. M2 macrophages increased following MSC therapy, but genes associated with M1 macrophages decreased. (b) Neuroprotection and axonal myelin regeneration. Stem cells also have anti-inflammatory properties via the mitogen-activated protein kinase (MAPK) pathway. After nerve injury, signals from damaged axons activate the extracellular signal-related MAPK signal pathway in Schwann cells. MSCs inhibited the expression of pERK1/2 in CCI-induced dorsal root ganglion (DRG) cells. Furthermore, VEGF, GDNF, and NGF are essential nerve regeneration regulators that can help and stimulate the formation of newly formed nerve fibres. (iv) Mechanisms linked with nerve damage at the synapse of peripheral nerves and spinal cord dorsal horn neurones. (a) Weakened and reversed central sensitisation. Following nerve damage, the release of excitatory amino acids (glutamate) in the spinal dorsal horn significantly increased, and the excitatory N-methyl-d-aspartate (NMDA) receptor (NMDAR) is continuously activated. According to reports, bone marrow stromal cells (BMSCs) can decrease the production of NMDA receptors and protect them from glutamate excitotoxicity, reducing mechanical hyperalgesia. (b) The inhibition of glial cell activation. Stem cells can effectively prevent the activation of glial cells like microglia and astroglia. They also prevent MAPK signal pathway activation in activated glial cells. (c) Reduced apoptosis and autophagy in spinal cord cells. The stimulation of intermediate inhibitory neurons causes the release of GABA, a neurotransmitter that inhibits postsynaptic neurons via membrane hyperpolarization, reproduced with permission from ref. (Joshi et al., 2021), copyright 2021 MDPI
Paper: Harnessing nanotechnology for stem-cell therapies: revolutionizing neurodegenerative disorder treatments – a state-of-the-art update. Neevashini Chengebroyen, et al. Front Pharmacol. 2025;16(NA). PMC12325240, F9
Pathway figure: (i) Immune cells modulate neuropathic pain
